Organism: Heliobacterium modesticaldum (strain ATCC 51547 / Ice1)

Sub-pathway: 5-aminolevulinate from L-glutamyl-tRNA(Glu)
Step 2 of 2: Glutamate-1-semialdehyde 2,1-aminomutase, gene hemL (Helmi_19050), UniProt B0TFV0, EC 5.4.3.8
  (S)-4-amino-5-oxopentanoate = 5-aminolevulinate [RHEA:14265]
  Cofactors: pyridoxal 5'-phosphate
  Location: Cytoplasm
  Evidence for the pathway: by sequence model

Pathway: protoporphyrin-IX biosynthesis (porphyrin-containing compound metabolism) in Heliobacterium modesticaldum (strain ATCC 51547 / Ice1).
